avermectin
Mus musculus, Comparative Toxicogenomics Database, MeSH C019264

Interactions in context:
- ABCB1A gene mutant form results in increased susceptibility to avermectin (PMID 22834856)
- ABCB1A protein affects the susceptibility to avermectin (PMID 10562306)
- ABCB1A protein results in decreased susceptibility to avermectin (PMID 9144452)
